Reaction: pentalenene (MNXM1585) + 2 a reduced ferredoxin [iron-sulfur] cluster (MNXM169) + 2 H(+) (MNXM1) + O2 (MNXM735438) = 2 an oxidized ferredoxin [iron-sulfur] cluster (MNXM178) + pentalen-13-ol (MNXM733311) + H2O (WATER)
Mass and charge balanced.
Compounds:
- pentalenene (MNXM1585; chebi:17251), C15H24, charge 0, SMILES CC1=C[C@@H]2CC(C)(C)C[C@@]23[C@H](C)CC[C@@H]13
- a reduced ferredoxin [iron-sulfur] cluster (MNXM169; metacycM:Reduced-ferredoxins), Fe2S2*8, charge 1, SMILES [*][*][Fe+2]1([*][*])[S-2][Fe+3]([*][*])([*][*])[S-2]1
- H(+) (MNXM1; mnx:PROTON), H, charge 1, SMILES [H+]
- O2 (MNXM735438; chebi:15379), O2, charge 0, SMILES O=O
- an oxidized ferredoxin [iron-sulfur] cluster (MNXM178; metacycM:Oxidized-ferredoxins), Fe2S2*8, charge 2, SMILES [*][*][Fe+3]1([*][*])[S-2][Fe+3]([*][*])([*][*])[S-2]1
- pentalen-13-ol (MNXM733311; chebi:63243), C15H24O, charge 0, SMILES C[C@@H]1CC[C@H]2C(CO)=C[C@@H]3CC(C)(C)C[C@@]132
- H2O (WATER; mnx:WATER), H2O, charge 0, SMILES [H]O[H]

The same reaction in each source database:
- MetaCyc: pentalenene + 2 a reduced ferredoxin [iron-sulfur] cluster + dioxygen + 2 H+ => pentalen-13-ol + 2 an oxidized ferredoxin [iron-sulfur] cluster + H2O

Names: PtlI; pentalenene,NADPH:oxygen 13-oxidoreductase

Source identifiers: MetaCyc RXN-12649
MetaNetX MNXR150637
